# ibcasertib
Type: synthetic organic

Targets:
1. aurora kinase B [AURKB] (inhibitor, inhibition; pIC50 8.1; human; PMID 28004478)
2. colony stimulating factor 1 receptor [CSF1R] (inhibitor, inhibition; pIC50 8.1; human; PMID 28004478)
3. fms related receptor tyrosine kinase 1 [FLT1] (inhibitor, inhibition; pIC50 8.1; human; PMID 28004478)
4. fms related receptor tyrosine kinase 4 [FLT4] (inhibitor, inhibition; pIC50 8.1; human; PMID 28004478)
5. kinase insert domain receptor [KDR] (inhibitor, inhibition; pIC50 8.1; human; PMID 28004478)
6. KIT proto-oncogene, receptor tyrosine kinase [KIT] (inhibitor, inhibition; pIC50 8.4; human; PMID 28004478)
7. platelet derived growth factor receptor alpha [PDGFRA] (inhibitor, inhibition; pIC50 9.0; human; PMID 28004478)
8. platelet derived growth factor receptor beta [PDGFRB] (inhibitor, inhibition; pIC50 7.0; human; PMID 28004478)